Functional roles, each with the reactions it catalyses.

UDP-N-acetylglucosamine 2-epimerase (EC 5.1.3.14)
  H2O + UDP-N-acetylglucosamine => UDP + H+ + N-Acetyl-D-mannosamine (rxn00292)
  UDP-N-acetylglucosamine <=> UDP-N-acetyl-D-mannosamine (rxn00297)
N-acetylneuraminate synthase (EC 2.5.1.56)
  H2O + Phosphoenolpyruvate + N-Acetyl-D-mannosamine => Phosphate + Neu5Ac (rxn01316)
N-Acetylneuraminate cytidylyltransferase (EC 2.7.7.43)
  CTP + Neu5Ac => PPi + CMP-N-acetylneuraminate (rxn00827)

Name of this SEED subsystem: CMP-N-acetylneuraminate Biosynthesis
Class: Cell Wall and Capsule > Capsular and extracellular polysacchrides